aflatoxin B1-DNA adduct
organism not stated, Comparative Toxicogenomics Database, MeSH C072611

Interactions in context:
- CYP1A2 protein results in increased chemical synthesis of aflatoxin B1-DNA adduct (PMID 22743290)
